EC 5.1.3.11: cellobiose epimerase (BRENDA) (part 1 of 5)
MetaCyc pathways: beta-(1,4)-mannan degradation

Protein:
- Ruminococcus albus, Caldicellulosiruptor saccharolyticus, Dictyoglomus turgidum, Dictyoglomus turgidum DSM 6724, Cellvibrio vulgaris, Butyrivibrio sp. AE2015 [Amein 1969, Tyler 1967, Ito 2008, Park 2011, Kim 2012b, Fujiwara 2013, Saburi 2016, Kuschel 2017]
- i.e. Cellvibrio mixtus; Cellvibrio vulgaris, Cellvibrio vulgaris NCIMB8633 [Saburi 2015]
- A0A0A1H8D7, A0A0A1HAT7; uncultured bacterium [Wasaki 2015]
- bfce (Q5LH66); Bacteroides fragilis, Bacteroides fragilis ATCC 25285 / DSM 2151 / JCM 11019 / NCTC 9343, Bacteroides fragilis DSM 2151 [Senoura 2009, Saburi 2016, Kuschel 2017]
- ce (F8WRK9); Rhodothermus marinus [Fujiwara 2014, Saburi 2016]
- ce (F8WRK9) (gene RmCE); Rhodothermus marinus, Rhodothermus marinus JCM 9785 [Ojima 2011, Sato 2012]
- ce-ne1 (P0DKY4); Ruminococcus albus, Ruminococcus albus DSM 20455 [Ito 2007, Senoura 2009, Ito 2009, Saburi 2016, Kuschel 2017]
- ce13 (B3XZI5); [Eubacterium] cellulosolvens [Taguchi 2008, Saburi 2016]
- Clole_3362 (F2JR71); Cellulosilyticum lentocellum, Cellulosilyticum lentocellum ATCC 49066 / DSM 5427 / NCIMB 11756 / RHM5 [Krewinkel 2015]
- COB47_2182 (D9TH31); Caldicellulosiruptor obsidiansis, Caldicellulosiruptor obsidiansis ATCC BAA-2073 / strain OB47 [Chen 2017]
- Csac_0294 (A4XGA6); Caldicellulosiruptor saccharolyticus, Caldicellulosiruptor saccharolyticus ATCC 43494 / DSM 8903 / Tp8T 6331 [Kim 2012a, Kim 2013, Wu 2017, Saburi 2016, Park 2013, Shen 2016, Wang 2015, Shen 2015, Kuschel 2016, Park 2017, Park 2016]
- Dfer_1975 (C6VW66); Dyadobacter fermentans, Dyadobacter fermentans ATCC 700827 / DSM 18053 / NS114 [Saburi 2016, Kuschel 2017]
- Dtur_0652 (B8DZK4); Dictyoglomus turgidum, Dictyoglomus turgidum Z-1310 / DSM 6724, Dictyoglomus turgidum DSM 6724 [Saburi 2016, Kuschel 2016]
- Fjoh_4956 (A5FA14); Flavobacterium johnsoniae, Flavobacterium johnsoniae ATCC 17061 / DSM 2064 / UW101 [Saburi 2016, Krewinkel 2014]
- Haur_0887 (A9AYF3); Herpetosiphon aurantiacus, Herpetosiphon aurantiacus ATCC 23779 / DSM 785 [Saburi 2016]
- HMPREF9455_00413 (F5ITJ6); Dysgonomonas gadei, Dysgonomonas gadei ATCC BAA-286 [Krewinkel 2015]
- Phep_3983 (C6XVU9); Pedobacter heparinus, Pedobacter heparinus ATCC 13125 / DSM 2366 / CIP 104194 / JCM 7457 / NBRC 12017 / NCIMB 9290 / NRRL B-14731 / HIM 762-3 [Saburi 2016, Krewinkel 2014]
- R7AVK7; Firmicutes bacterium, Firmicutes bacterium CAG:534 [Kuschel 2017]
- Rmar_2439 (D0MF61); Rhodothermus marinus ATCC 43812 / DSM 4252 / R-10 [Kuschel 2017]
- Rmar_2439 (D0MF61), ce (F8WRK9); Rhodothermus marinus [Kuschel 2017]
- Sde_0508 (Q21NF7); Saccharophagus degradans, Saccharophagus degradans 2-40 / ATCC 43961 / DSM 17024 [Saburi 2016]
- Slin_0271 (D2QDA5); Spirosoma linguale, Spirosoma linguale ATCC 33905 / DSM 74 / LMG 10896 [Saburi 2016]
- Spith_0082 (G0GBL0); Spirochaeta thermophila ATCC 700085 / DSM 6578 / Z-1203 [Saburi 2016]
- STHERM_c00950 (E0RU15); Spirochaeta thermophila ATCC 49972 / DSM 6192 / RI 19.B1, Spirochaeta thermophila, Spirochaeta thermophila DSM 6724 [Saburi 2016, Park 2013]
- STHERM_c00950 (E0RU15), Spith_0082 (G0GBL0); Spirochaeta thermophila [Saburi 2016]
- TERTU_4095 (C5BUF0); Teredinibacter turnerae ATCC 39867 / T7901 [Saburi 2016]
- TERTU_4095 (C5BUF0), ce (K7ZLA5); Teredinibacter turnerae [Saburi 2016]
- Tsac_2329 (I3VXT6); Thermoanaerobacterium saccharolyticum, Thermoanaerobacterium saccharolyticum JW/SL-YS485 / DSM 8691 [Chen 2015]

Reaction and mechanism:
- cellobiose = 4-O-beta-D-glucopyranosyl-D-mannose (a carbanion-type but no keto intermediate); Ruminococcus albus [Amein 1969]
- cellobiose = 4-O-beta-D-glucopyranosyl-D-mannose (direct reaction at carbon-2 of the reducing moiety of the disaccharide); Ruminococcus albus [Tyler 1967]
- cellobiose = 4-O-beta-D-glucopyranosyl-D-mannose (mechanism of reversible epimerization involving three histidine residues, overview. His390 is closely related to ring opening/closure by transferring a proton between the O5 and O1 atoms of the ligand. His259 abstracts the H2 proton of the D-mannose residue at the reducing end, and consistently forms the cis-enediol intermediate by facilitated depolarization of the 2-OH group mediated by hydrogen bonding interaction with His200. His390 subsequently donates the proton to the C2 atom of the intermediate to form a D-glucose residue. The reverse reaction is mediated by the three histidines with the inverse roles of acid/base catalysts); Rhodothermus marinus [Fujiwara 2014]
- cellobiose = 4-O-beta-D-glucopyranosyl-D-mannose (reaction mechansim, overview); Ruminococcus albus, [Eubacterium] cellulosolvens, Bacteroides fragilis, Caldicellulosiruptor saccharolyticus, Rhodothermus marinus, Dyadobacter fermentans, Dictyoglomus turgidum, Flavobacterium johnsoniae, Herpetosiphon aurantiacus, Pedobacter heparinus, Saccharophagus degradans, Spirosoma linguale, Spirochaeta thermophila, Teredinibacter turnerae, Cellvibrio vulgaris [Saburi 2016]
- cellobiose = 4-O-beta-D-glucopyranosyl-D-mannose (the enzyme's catalytic mechanism involvies three histidine residues, His374 and His243 act as a general acid/base catalyst, and His184 is essential for the enzyme activity, overview); Ruminococcus albus [Fujiwara 2013]

Natural substrates and products:
- cellobiose 2-epimerase catalyzes interconversion between D-glucose and D-mannose residues at the reducing end of beta-1,4-linked oligosaccharides; Ruminococcus albus [Fujiwara 2013]
- cellobiose 2-epimerase reversibly converts D-glucose residues into D-mannose residues at the reducing end of unmodified beta-1,4-linked oligosaccharides, including beta-1,4-mannobiose, cellobiose, and lactose; Rhodothermus marinus [Fujiwara 2014]
- cellobiose 2-epimerase reversibly converts alpha-glucose residue to alpha-mannose residue at the reducing end of beta-1,4-linked oligosaccharides; Rhodothermus marinus, Rhodothermus marinus JCM 9785 [Ojima 2011]
- recombinant enzyme catalyzes a hydroxyl stereoisomerism at the C2-positions of the reducing terminal glucose and at the mannose moiety of cello-oligosaccharides: lactose, beta-mannobiose and globotriose; Bacteroides fragilis [Senoura 2009]
- 2 lactulose <=> lactose + epilactose; Caldicellulosiruptor saccharolyticus, Dictyoglomus turgidum, Dictyoglomus turgidum DSM 6724 [Kuschel 2016]
- 4-O-beta-D-mannopyranosyl-beta-D-mannopyranose <=> 4-O-beta-D-mannopyranosyl-D-glucose; Cellvibrio vulgaris, Cellvibrio vulgaris NCIMB8633 [Saburi 2015]
- 4-O-beta-D-mannopyranosyl-D-mannose <=> 4-O-beta-D-glucopyranosyl-D-mannose; Rhodothermus marinus [Fujiwara 2014]
- beta-1,4-mannobiose <=> 4-O-beta-D-mannopyranosyl-D-glucose; Caldicellulosiruptor saccharolyticus, Caldicellulosiruptor saccharolyticus ATCC 43494 / DSM 8903 / Tp8T 6331 [Park 2017]
- beta-mannobiose <=> 4-O-beta-D-mannopyranosyl-D-glucose (product: putative product); Bacteroides fragilis [Senoura 2009]
- cellobiose -> D-glucosyl-D-mannose; Dictyoglomus turgidum, Dictyoglomus turgidum DSM 6724 [Kim 2012b]
- cellobiose <=> 4-O-beta-D-glucopyranosyl-D-mannose; Ruminococcus albus, Bacteroides fragilis, Rhodothermus marinus, uncultured bacterium, Cellvibrio vulgaris, Cellvibrio vulgaris NCIMB8633, [Eubacterium] cellulosolvens, Caldicellulosiruptor saccharolyticus, Dyadobacter fermentans, Dictyoglomus turgidum, Flavobacterium johnsoniae, Herpetosiphon aurantiacus, Pedobacter heparinus, Saccharophagus degradans, Spirosoma linguale, Spirochaeta thermophila, Teredinibacter turnerae, Bacteroides fragilis ATCC 25285 / DSM 2151 / JCM 11019 / NCTC 9343, Spirochaeta thermophila ATCC 49972 / DSM 6192 / RI 19.B1, Caldicellulosiruptor saccharolyticus ATCC 43494 / DSM 8903 / Tp8T 6331, Herpetosiphon aurantiacus ATCC 23779 / DSM 785, Spirosoma linguale ATCC 33905 / DSM 74 / LMG 10896, Pedobacter heparinus ATCC 13125 / DSM 2366 / CIP 104194 / JCM 7457 / NBRC 12017 / NCIMB 9290 / NRRL B-14731 / HIM 762-3, Saccharophagus degradans 2-40 / ATCC 43961 / DSM 17024, Teredinibacter turnerae ATCC 39867 / T7901, Dyadobacter fermentans ATCC 700827 / DSM 18053 / NS114, Flavobacterium johnsoniae ATCC 17061 / DSM 2064 / UW101, Dictyoglomus turgidum Z-1310 / DSM 6724, Spirochaeta thermophila ATCC 700085 / DSM 6578 / Z-1203, Cellulosilyticum lentocellum, Dysgonomonas gadei, Cellulosilyticum lentocellum ATCC 49066 / DSM 5427 / NCIMB 11756 / RHM5, Dysgonomonas gadei ATCC BAA-286, Caldicellulosiruptor obsidiansis, Caldicellulosiruptor obsidiansis ATCC BAA-2073 / strain OB47 [Senoura 2009, Fujiwara 2014, Wasaki 2015, Saburi 2015, Saburi 2016, Shen 2016, Krewinkel 2015, Chen 2017, Park 2017]
- cellobiose <=> 4-O-beta-D-glucopyranosyl-D-mannose (cellobiose 2-epimerase catalyzes a hydroxyl stereoisomerism at C-2 of the reducing terminal glucose moiety); Ruminococcus albus [Ito 2009]
- cellobiose <=> D-glucosyl-D-mannose; Rhodothermus marinus, Rhodothermus marinus JCM 9785 [Ojima 2011]
- globotriose <=> O-alpha-D-galactopyranosyl-(1,4)-O-beta-D-galactopyranosyl-(1,4)-D-mannose (product: putative product); Bacteroides fragilis [Senoura 2009]
- lactose <=> 4-O-beta-D-galactopyranosyl-D-mannose; Ruminococcus albus, Bacteroides fragilis [Senoura 2009]
- lactose <=> 4-O-beta-D-galactopyranosyl-D-mannose (product: epilactose); Ruminococcus albus [Ito 2009]
- lactose <=> epilactose; Rhodothermus marinus, Rhodothermus marinus JCM 9785, Caldicellulosiruptor saccharolyticus, Caldicellulosiruptor saccharolyticus ATCC 43494 / DSM 8903 / Tp8T 6331, Cellvibrio vulgaris, Cellvibrio vulgaris NCIMB8633, Ruminococcus albus, Bacteroides fragilis, Dyadobacter fermentans, Firmicutes bacterium, Butyrivibrio sp. AE2015, Rhodothermus marinus ATCC 43812 / DSM 4252 / R-10, Bacteroides fragilis DSM 2151, Ruminococcus albus DSM 20455, Dyadobacter fermentans ATCC 700827 / DSM 18053 / NS114, Firmicutes bacterium CAG:534, Flavobacterium johnsoniae, Pedobacter heparinus, Pedobacter heparinus ATCC 13125 / DSM 2366 / CIP 104194 / JCM 7457 / NBRC 12017 / NCIMB 9290 / NRRL B-14731 / HIM 762-3, Flavobacterium johnsoniae ATCC 17061 / DSM 2064 / UW101, Cellulosilyticum lentocellum, Dysgonomonas gadei, Cellulosilyticum lentocellum ATCC 49066 / DSM 5427 / NCIMB 11756 / RHM5, Dysgonomonas gadei ATCC BAA-286, Thermoanaerobacterium saccharolyticum, Thermoanaerobacterium saccharolyticum JW/SL-YS485 / DSM 8691 [Sato 2012, Fujiwara 2014, Wu 2017, Saburi 2015, Kuschel 2017, Krewinkel 2014, Krewinkel 2015, Chen 2015, Park 2017]
- lactose <=> lactulose; Caldicellulosiruptor saccharolyticus, Caldicellulosiruptor saccharolyticus ATCC 43494 / DSM 8903 / Tp8T 6331, Ruminococcus albus, Bacteroides fragilis, Rhodothermus marinus, Dyadobacter fermentans, Firmicutes bacterium, Butyrivibrio sp. AE2015, Rhodothermus marinus ATCC 43812 / DSM 4252 / R-10, Bacteroides fragilis DSM 2151, Ruminococcus albus DSM 20455, Dyadobacter fermentans ATCC 700827 / DSM 18053 / NS114, Firmicutes bacterium CAG:534 [Wang 2015, Kuschel 2017, Shen 2015]
- lactose <=> lactulose (when lactose is used as substrate, epilactose is rapidly produced in a short period, and afterwards both epilactose and lactose are steadily isomerised to lactulose, with a final ratio of 35:11:54 for lactose:epilactose:lactulose); Caldicellulosiruptor obsidiansis, Caldicellulosiruptor obsidiansis ATCC BAA-2073 / strain OB47 [Chen 2017]

Substrates and products:
- enzyme CsCE not only has the ability to convert lactose into lactulose, but can also epimerise lactose into epilactose. A Na2HPO4-NaH2PO4 buffer system results in the highest lactulose conversion yield and the lowest epilactose production; Caldicellulosiruptor saccharolyticus, Caldicellulosiruptor saccharolyticus ATCC 43494 / DSM 8903 / Tp8T 6331 [Wang 2015]
- epiA has been assigned to encode an epimerase for converting D-mannose to D-glucose, even though the amino acid sequence of EpiA is similar to that of cellobiose 2-epimerases (CEs). Recombinant EpiA catalyzes the epimerization of the 2-OH group of sugar residue at the reducing end of cellobiose, lactose, and beta-(1->4)-mannobiose in a similar manner to other CEs. The reaction efficiency of EpiA for beta-(1->4)-mannobiose is 55000fold higher than it is for D-mannose. Recombinant EpiA does not act on any of the other disaccharides tested, i.e. maltose, isomaltose, sophorose, laminaribiose, gentiobiose, and beta-(1->4)-xylobiose. Recombinant EpiA shows a significant preference for disaccharides over D-mannose. EpiA has high epimerization activity to beta-(1->4)-linked disaccharides, and beta-(1->4)-mannobiose is the best substrate among beta-(1->4)-linked disaccharides; Cellvibrio vulgaris, Cellvibrio vulgaris NCIMB8633 [Saburi 2015]
- no activity with N-acyl-D-glucosamine and D-glucose; Thermoanaerobacterium saccharolyticum, Thermoanaerobacterium saccharolyticum JW/SL-YS485 / DSM 8691 [Chen 2015]
- no substrates: N-acetyl-D-glucosamine, UDP-glucose, D-glucose 6-phosphate, glucose, mannose, galactose, fructose, xylose, arabinose, sophorose, laminaribiose, and gentiobiose; [Eubacterium] cellulosolvens [Taguchi 2008]
- no substrates: N-acetyl-D-glucosamine, uridine 5'-diphosphate-glucose, D-glucose 6-phosphate, maltose, sophorose, laminaribiose, and gentiobiose; Ruminococcus albus [Ito 2008]
- substrate specificitiy of mD1 toward beta-linked disaccharides, overview. The enzyme is active on mannobiose (beta-1,4), cellobiose (beta-1,4), lactose (beta-1,4), and epilactose (beta-1,4), but not on laminaribiose (beta-1,3), gentiobiose (beta-1,6), and xylobiose (beta-1,4). No epimerization activity toward monosaccharides such as mannose, glucose, xylose, galactose, fructose, and GlcNAc and alpha-linked disaccharides such as trehalose (alpha-1,1), kojibiose (alpha-1,2), nigerose (alpha-1,3), maltose (alpha-1,4), sucrose (alpha-1,4), and melibiose (alpha-1,6). Enzyme mD1 favors mannobiose over cellobiose for catalysis; uncultured bacterium [Wasaki 2015]
- substrate specificitiy of mD1 toward beta-linked disaccharides, overview. The enzyme is active on mannobiose (beta-1,4), cellobiose (beta-1,4), lactose (beta-1,4), and epilactose (beta-1,4), but not on laminaribiose (beta-1,3), gentiobiose (beta-1,6), and xylobiose (beta-1,4). No epimerization activity toward monosaccharides such as mannose, glucose, xylose, galactose, fructose, and GlcNAc and alpha-linked disaccharides such as trehalose (alpha-1,1), kojibiose (alpha-1,2), nigerose (alpha-1,3), maltose (alpha-1,4), sucrose (alpha-1,4), and melibiose (alpha-1,6). Enzyme mD2 favors mannobiose over cellobiose for catalysis; uncultured bacterium [Wasaki 2015]
- substrate specificity, overview. No activity with glucose, galactose, mannose, sophorose, laminaribiose, gentiobiose, maltose. Cellobiose 2-epimerase efficiently produces epilactose carrying prebiotic properties from lactose. The enzyme shows preference for lactose compared to cellobiose; Rhodothermus marinus, Rhodothermus marinus JCM 9785 [Ojima 2011]
- the concentration of lactulose catalyzed by mutant G4-C5 rapidly increases from 0 min to 90 min and then increased gradually to the steady-state level with a yield of lactulose up to approximately 76%. No obvious epilactose is detected at any time intervals with mutant G4-C5 (R5M/I52V/A12S/K328I/F231L); Caldicellulosiruptor saccharolyticus [Shen 2016]
- the enzyme catalyzes not only epimerization but also isomerization for beta-1,4- and alpha-1,4-gluco-oligosaccharides. No activity with trehalose, sophorose, laminaribiose, gentiobiose, or xylobiose; Dictyoglomus turgidum, Dictyoglomus turgidum DSM 6724 [Kim 2012b]
- the enzyme catalyzes the epimerization of a D-glucose residue at the reducing end of cellobiose to a D-mannose residue, i.e. cellobiose is converted to beta-D-glucopyranosyl-(1->4)-D-mannose. Cellobiose isomerase is the sole enzyme catalyzing the epimerization of oligosaccharides among known carbohydrate isomerases/epimerases. The enzyme also has epimerization activity toward cellotriose, cellotetraose, lactose, and beta-(1->4)-mannobiose (Manbeta1->4Man). beta-D-Glucopyranosyl-(1->4)-beta-D-glucopyranosyl-(1->4)-D-mannose, beta-D-glucopyranosyl-(1->4)-beta-D-glucopyranosyl-(1->4)-beta-D-glucopyranosyl-(1->4)-D-mannose, epilactose [beta-D-galactopyranosyl-(1->4)-D-mannose], and beta-D-mannopyranosyl-(1->4)-D-glucose (Manbeta1->4Glc) are generated from cellotriose, cellotetraose, lactose, and Manbeta1->4Man, respectively. In the reactions with lactose and cellobiose, the conversion levels of epilactose and Glcbeta1->4Man are both approximately 30%. Among beta-(1->4)-linked disaccharides, Manbeta1->4Man is the best substrate for RaCE in terms of catalytic efficiency. No epimerization activity of RaCE is detectable toward monosaccharides (N-acetyl-D-glucosamine, uridine 5'-diphosphate-D-glucose, D-glucose 6-phosphate, D-glucose, and D-mannose) or glucobioses linked other than by a beta-(1->4)-linkage [e.g. maltose: alpha-(1->4)-linkage, sophorose: beta-(1->2)-linkage, laminaribiose: beta-(1->3)-linkage, or gentiobiose: beta-(1->6)-linkage]. Thus enzyme RaCE is highly specific to a beta-(1->4)-linkage at the reducing end of substrates, but can catalyze the conversion of substrates with a D-glucosyl, D-mannosyl, or D-galactosyl residue next to the reducing end sugar residue; Ruminococcus albus [Saburi 2016]
- the enzyme catalyzes the epimerization of a D-glucose residue at the reducing end of cellobiose to a D-mannose residue, i.e. cellobiose is converted to beta-D-glucopyranosyl-(1->4)-D-mannose. Enzyme cellobiose 2-epimerase, CE, is highly specific for disaccharides; [Eubacterium] cellulosolvens, Bacteroides fragilis, Caldicellulosiruptor saccharolyticus, Rhodothermus marinus, Dyadobacter fermentans, Dictyoglomus turgidum, Flavobacterium johnsoniae, Herpetosiphon aurantiacus, Pedobacter heparinus, Saccharophagus degradans, Spirosoma linguale, Spirochaeta thermophila, Teredinibacter turnerae, Cellvibrio vulgaris, Bacteroides fragilis ATCC 25285 / DSM 2151 / JCM 11019 / NCTC 9343, Spirochaeta thermophila ATCC 49972 / DSM 6192 / RI 19.B1, Caldicellulosiruptor saccharolyticus ATCC 43494 / DSM 8903 / Tp8T 6331, Herpetosiphon aurantiacus ATCC 23779 / DSM 785, Spirosoma linguale ATCC 33905 / DSM 74 / LMG 10896, Pedobacter heparinus ATCC 13125 / DSM 2366 / CIP 104194 / JCM 7457 / NBRC 12017 / NCIMB 9290 / NRRL B-14731 / HIM 762-3, Saccharophagus degradans 2-40 / ATCC 43961 / DSM 17024, Teredinibacter turnerae ATCC 39867 / T7901, Dyadobacter fermentans ATCC 700827 / DSM 18053 / NS114, Flavobacterium johnsoniae ATCC 17061 / DSM 2064 / UW101, Dictyoglomus turgidum Z-1310 / DSM 6724, Spirochaeta thermophila ATCC 700085 / DSM 6578 / Z-1203 [Saburi 2016]
- the enzyme exhibits a higher epimerization activity for mannose or the mannose moiety at the reducing end of beta- and alpha-1,4-glycosylmannose than for glucose or the glucose moiety of beta- and alpha-1,4-glycosyl-glucose; Spirochaeta thermophila, Spirochaeta thermophila DSM 6724 [Park 2013]
- the enzyme is capable of converting lactose to prebiotic epilactose not only in buffer but also in a complex milk system. No side products are detected other than epilactose; Flavobacterium johnsoniae, Pedobacter heparinus, Pedobacter heparinus ATCC 13125 / DSM 2366 / CIP 104194 / JCM 7457 / NBRC 12017 / NCIMB 9290 / NRRL B-14731 / HIM 762-3, Flavobacterium johnsoniae ATCC 17061 / DSM 2064 / UW101 [Krewinkel 2014]
- the enzyme is not active for N-acyl-D-glucosamine; Caldicellulosiruptor saccharolyticus [Park 2011]
- the recombinant enzyme shows both epimerisation and isomerisation activities against lactose; Caldicellulosiruptor obsidiansis, Caldicellulosiruptor obsidiansis ATCC BAA-2073 / strain OB47 [Chen 2017]
- 2 lactose <=> lactulose + epilactose (the yields of lactulose and epilactose catalyzed by the wild-type enzyme reaches around 57% and 16%, respectively, after 4 h); Caldicellulosiruptor saccharolyticus [Shen 2016]
- 4-O-alpha-D-glucopyranosyl-D-mannose <=> maltose; Spirochaeta thermophila [Park 2013]
- 4-O-beta-D-glucopyranosyl-D-mannose <=> cellobiose; Spirochaeta thermophila [Park 2013]
- 4-O-beta-D-glucosyl-D-mannose <=> 4-O-beta-D-galactosyl-D-mannose; Rhodothermus marinus, Rhodothermus marinus JCM 9785 [Ojima 2011]
- 4-O-beta-D-glucosyl-D-mannose <=> cellobiose; Cellvibrio vulgaris, Thermoanaerobacterium saccharolyticum [Saburi 2015, Chen 2015]
- 4-O-beta-D-mannopyranosyl-beta-D-mannopyranose -> beta-D-mannopyranosyl-(1->4)-D-glucose; Ruminococcus albus, [Eubacterium] cellulosolvens, Bacteroides fragilis, Caldicellulosiruptor saccharolyticus, Rhodothermus marinus, Dyadobacter fermentans, Dictyoglomus turgidum, Flavobacterium johnsoniae, Herpetosiphon aurantiacus, Pedobacter heparinus, Saccharophagus degradans, Spirosoma linguale, Spirochaeta thermophila, Teredinibacter turnerae, Cellvibrio vulgaris, Bacteroides fragilis ATCC 25285 / DSM 2151 / JCM 11019 / NCTC 9343, Spirochaeta thermophila ATCC 49972 / DSM 6192 / RI 19.B1, Caldicellulosiruptor saccharolyticus ATCC 43494 / DSM 8903 / Tp8T 6331, Herpetosiphon aurantiacus ATCC 23779 / DSM 785, Spirosoma linguale ATCC 33905 / DSM 74 / LMG 10896, Pedobacter heparinus ATCC 13125 / DSM 2366 / CIP 104194 / JCM 7457 / NBRC 12017 / NCIMB 9290 / NRRL B-14731 / HIM 762-3, Saccharophagus degradans 2-40 / ATCC 43961 / DSM 17024, Teredinibacter turnerae ATCC 39867 / T7901, Dyadobacter fermentans ATCC 700827 / DSM 18053 / NS114, Flavobacterium johnsoniae ATCC 17061 / DSM 2064 / UW101, Dictyoglomus turgidum Z-1310 / DSM 6724, Spirochaeta thermophila ATCC 700085 / DSM 6578 / Z-1203 [Saburi 2016]
- 4-O-beta-D-mannopyranosyl-beta-D-mannopyranose <=> 4-O-beta-D-mannopyranosyl-D-glucose (best substrate); Cellvibrio vulgaris [Saburi 2015]
- 4-O-beta-D-mannopyranosyl-D-glucose <=> mannobiose; Spirochaeta thermophila [Park 2013]
- beta-1,4-mannobiose <=> 4-O-beta-D-mannopyranosyl-D-glucose (best substrate); Thermoanaerobacterium saccharolyticum, Thermoanaerobacterium saccharolyticum JW/SL-YS485 / DSM 8691 [Chen 2015]
- cellobiose -> 4-O-beta-D-glucopyranosyl-D-mannose; Ruminococcus albus, [Eubacterium] cellulosolvens, Dictyoglomus turgidum, Dictyoglomus turgidum DSM 6724 [Amein 1969, Ito 2008, Taguchi 2008, Kim 2012b]
- cellobiose -> 4-O-beta-D-glucopyranosyl-D-mannose (at equilibrium the enzymic interconversion favors the cellobiose configuration); Ruminococcus albus [Tyler 1967]
- cellobiose -> 4-O-beta-D-glucopyranosyl-D-mannose (r); Ruminococcus albus [Tyler 1967]
- cellobiose -> 4-O-beta-D-glucopyranosyl-D-mannose (the enzyme activity is approximately 100fold higher for cellobiose than for D-glucose); Caldicellulosiruptor saccharolyticus [Park 2011]
- cellobiose -> 4-O-beta-D-glucopyranosyl-D-mannose (the enzyme is found to 2-epimerize the reducing terminal glucose moieties of cellotriose and cellotetraose in addition to cellobiose); Ruminococcus albus [Ito 2007]
- cellobiose <=> 4-O-beta-D-glucopyranosyl-D-mannose; Thermoanaerobacterium saccharolyticum, Thermoanaerobacterium saccharolyticum JW/SL-YS485 / DSM 8691 [Chen 2015]
- cellobiose <=> 4-O-beta-D-glucopyranosyl-D-mannose ((beta1,4)); uncultured bacterium [Wasaki 2015]
- cellobiose <=> 4-O-beta-D-glucopyranosyl-D-mannose ((beta1,4), best substrate of md2); uncultured bacterium [Wasaki 2015]
- cellobiose <=> 4-O-beta-D-glucopyranosyl-D-mannose (i.e. 4-O-beta-D-glucopyranosyl-D-mannose); Caldicellulosiruptor saccharolyticus, Spirochaeta thermophila, Spirochaeta thermophila DSM 6724 [Park 2013]
- cellobiose <=> 4-O-beta-D-glucopyranosyl-D-mannose (preferred substrate); Caldicellulosiruptor obsidiansis, Caldicellulosiruptor obsidiansis ATCC BAA-2073 / strain OB47 [Chen 2017]
- cellobiose <=> 4-O-beta-D-glucopyranosyl-D-mannose (product: binding structure, overview); Rhodothermus marinus [Fujiwara 2014]
- cellotetraose -> 4-O-beta-D-glucopyranosyl-(1-4)-O-beta-D-glucopyranosyl-(1-4)-O-beta-D-glucopyranosyl-(1-4)-D-mannose (the enzyme is found to 2-epimerize the reducing terminal glucose moieties of cellotriose and cellotetraose in addition to cellobiose); Ruminococcus albus [Ito 2007]
- cellotetraose <=> beta-D-glucopyranosyl-(1->4)-beta-D-glucopyranosyl-(1->4)-beta-D-glucopyranosyl-(1->4)-D-mannose; Ruminococcus albus [Saburi 2016]
- cellotriose -> 4-O-beta-D-glucopyranosyl-(1-4)-O-beta-D-glucopyranosyl-(1-4)-D-mannose (the enzyme is found to 2-epimerize the reducing terminal glucose moieties of cellotriose and cellotetraose in addition to cellobiose); Ruminococcus albus [Ito 2007]
- cellotriose -> 4-O-beta-D-glucopyranosyl-4-O-beta-D-glucopyranosyl-D-mannose; Dictyoglomus turgidum [Kim 2012b]
- cellotriose <=> 4-O-beta-D-glucopyranosyl-O-beta-D-glucopyranosyl-D-mannose; Spirochaeta thermophila [Park 2013]
- cellotriose <=> beta-D-glucopyranosyl-(1->4)-beta-D-glucopyranosyl-(1->4)-D-mannose; Ruminococcus albus [Saburi 2016]
- D-fructose -> D-glucose + D-mannose; Caldicellulosiruptor saccharolyticus [Park 2011]
- D-glucose -> D-mannose; Caldicellulosiruptor saccharolyticus, Dictyoglomus turgidum, Dictyoglomus turgidum DSM 6724 [Park 2011, Kim 2012b]
- D-glucose <=> D-mannose; Spirochaeta thermophila, Spirochaeta thermophila DSM 6724 [Park 2013]
- D-lyxose -> D-xylose; Caldicellulosiruptor saccharolyticus [Park 2011]
- D-mannose -> D-glucose; Caldicellulosiruptor saccharolyticus [Park 2011]
- D-mannose <=> D-glucose; Cellvibrio vulgaris, Cellvibrio vulgaris NCIMB8633, Spirochaeta thermophila, Spirochaeta thermophila DSM 6724 [Saburi 2015, Park 2013]
- D-xylose -> D-lyxose; Caldicellulosiruptor saccharolyticus [Park 2011]
- D-xylulose -> D-xylose + D-lyxose (low activity); Caldicellulosiruptor saccharolyticus [Park 2011]
- epilactose <=> lactose ((beta1,4)); uncultured bacterium [Wasaki 2015]
- epilactose <=> lactose (i.e. 4-O-beta-D-galactopyranosyl-D-mannose); Spirochaeta thermophila [Park 2013]
- epilactose <=> lactose (lactose production occurs earlier and faster than lactulose production. The lactose content decreases after an initial increase. Simultaneously, the epilactose content decreases rapidly during this first part of the conversion to about 26%. Therefore, 20 min into the conversion of epilactose as a starting substrate, an inversion of the amounts of the two sugars occurr, resulting in about 26% epilactose and 66% lactose); Caldicellulosiruptor saccharolyticus [Kuschel 2016]
- epilactose <=> lactose (lactose production occurs earlier and faster than lactulose production. The lactose content decreases after an initial increase. Simultaneously,the epilactose content decreases rapidly during this first part of the conversion to about 26%. Therefore, 20 min into the conversion of epilactose as a starting substrate, an inversion of the amounts of the two sugars occurrs, resulting in about 26% epilactose and 66% lactose); Dictyoglomus turgidum, Dictyoglomus turgidum DSM 6724 [Kuschel 2016]
- epilactose <=> lactulose (lactose production occurs earlier and faster than lactulose production. The lactose content decreases after an initial increase. Simultaneously,the epilactose content decreases rapidly during this first part of the conversion to about 26%. Therefore, 20 min into the conversion of epilactose as a starting substrate, an inversion of the amounts of the two sugars occurr, resulting in about 26% epilactose and 66% lactose); Caldicellulosiruptor saccharolyticus [Kuschel 2016]
- epilactose <=> lactulose (lactose production occurs earlier and faster than lactulose production. The lactose content decreases after an initial increase. Simultaneously,the epilactose content decreases rapidly during this first part of the conversion to about 26%. Therefore, 20 min into the conversion of epilactose as a starting substrate, an inversion of the amounts of the two sugars occurrs, resulting in about 26% epilactose and 66% lactose); Dictyoglomus turgidum, Dictyoglomus turgidum DSM 6724 [Kuschel 2016]
- L-allose -> L-altrose (low activity); Caldicellulosiruptor saccharolyticus [Park 2011]
- L-altrose -> L-allose; Caldicellulosiruptor saccharolyticus [Park 2011]
- L-arabinose -> L-ribose (low activity); Caldicellulosiruptor saccharolyticus [Park 2011]
- L-gulose -> L-idose (low activity); Caldicellulosiruptor saccharolyticus [Park 2011]
- L-idose -> L-gulose; Caldicellulosiruptor saccharolyticus [Park 2011]
- L-psicose -> L-allose + L-altrose (low activity); Caldicellulosiruptor saccharolyticus [Park 2011]
- L-ribulose -> L-arabinose + L-ribose (low activity); Caldicellulosiruptor saccharolyticus [Park 2011]
- L-sorbose -> L-gulose + L-idose (low activity); Caldicellulosiruptor saccharolyticus [Park 2011]
- lactose -> 4-O-beta-D-galactopyranosyl-D-mannose (product: i.e. epilactose); Ruminococcus albus, [Eubacterium] cellulosolvens [Ito 2008, Taguchi 2008]
- lactose -> epilactose; Dictyoglomus turgidum, Dictyoglomus turgidum DSM 6724, Caldicellulosiruptor saccharolyticus, Caldicellulosiruptor saccharolyticus ATCC 43494 / DSM 8903 / Tp8T 6331 [Kim 2012b, Wang 2015, Shen 2015]
- lactose -> epilactose (the yields of lactulose and epilactose catalyzed by the wild-type enzyme reaches around 57% and 16%, respectively, after 4 h. The concentration of lactulose catalyzed by mutant enzyme R5M/A12S/I52V/F231L/K328I rapidly increases from 0 min to 90 min and then increases gradually to the steady-state level with a yield of lactulose up to approximately 76%. No obvious epilactose is detected at any time); Caldicellulosiruptor saccharolyticus [Shen 2016]

References:
[Amein 1969] Amein, M.; Leatherwood, J.M. Mechanism of cellobiose epimerase (1969), Biochem. Biophys. Res. Commun., 36, 223-227.
[Tyler 1967] Tyler, T.R.; Leatherwood, J.M. Epimerization of disaccharides by enzyme preparations from Ruminococcus albus (1967), Arch. Biochem. Biophys., 119, 363-367.
[Ito 2007] Ito, S.; Hamada, S.; Yamaguchi, K.; Umene, S.; Ito, H.; Matsui, H.; Ozawa, T.; Taguchi, H.; Watanabe, J.; Wasaki, J.; Ito, S. Cloning and sequencing of the cellobiose 2-epimerase gene from an obligatory anaerobe, Ruminococcus albus (2007), Biochem. Biophys. Res. Commun., 360, 640-645.
[Ito 2008] Ito, S.; Taguchi, H.; Hamada, S.; Kawauchi, S.; Ito, H.; Senoura, T.; Watanabe, J.; Nishimukai, M.; Ito, S.; Matsui, H. Enzymatic properties of cellobiose 2-epimerase from Ruminococcus albus and the synthesis of rare oligosaccharides by the enzyme (2008), Appl. Microbiol. Biotechnol., 79, 433-441.
[Taguchi 2008] Taguchi, H.; Senoura, T.; Hamada, S.; Matsui, H.; Kobayashi, Y.; Watanabe, J.; Wasaki, J.; Ito, S. Cloning and sequencing of the gene for cellobiose 2-epimerase from a ruminal strain of Eubacterium cellulosolvens (2008), FEMS Microbiol. Lett., 287, 34-40.
[Senoura 2009] Senoura, T.; Taguchi, H.; Ito, S.; Hamada, S.; Matsui, H.; Fukiya, S.; Yokota, A.; Watanabe, J.; Wasaki, J.; Ito, S. Identification of the cellobiose 2-epimerase gene in the genome of Bacteroides fragilis NCTC 9343 (2009), Biosci. Biotechnol. Biochem., 73, 400-406.
[Ito 2009] Ito, S.; Hamada, S.; Ito, H.; Matsui, H.; Ozawa, T.; Taguchi, H.; Ito, S. Site-directed mutagenesis of possible catalytic residues of cellobiose 2-epimerase from Ruminococcus albus (2009), Biotechnol. Lett., 31, 1065-1071.
[Park 2011] Park, C.S.; Kim, J.E.; Choi, J.G.; Oh, D.K. Characterization of a recombinant cellobiose 2-epimerase from Caldicellulosiruptor saccharolyticus and its application in the production of mannose from glucose (2011), Appl. Microbiol. Biotechnol., 92, 1187-1196.
[Kim 2012a] Kim, Y.S.; Oh, D.K. Lactulose production from lactose as a single substrate by a thermostable cellobiose 2-epimerase from Caldicellulosiruptor saccharolyticus (2012), Biores. Technol., 104, 668-672.
[Kim 2013] Kim, Y.S.; Kim, J.E.; Oh, D.K. Borate enhances the production of lactulose from lactose by cellobiose 2-epimerase from Caldicellulosiruptor saccharolyticus (2013), Biores. Technol., 128, 809-812.
[Ojima 2011] Ojima, T.; Saburi, W.; Sato, H.; Yamamoto, T.; Mori, H.; Matsui, H. Biochemical characterization of a thermophilic cellobiose 2-epimerase from a thermohalophilic bacterium, Rhodothermus marinus JCM9785 (2011), Biosci. Biotechnol. Biochem., 75, 2162-2168.
[Sato 2012] Sato, H.; Saburi, W.; Ojima, T.; Taguchi, H.; Mori, H.; Matsui, H. Immobilization of a thermostable cellobiose 2-epimerase from Rhodothermus marinus JCM9785 and continuous production of epilactose (2012), Biosci. Biotechnol. Biochem., 76, 1584-1587.
[Kim 2012b] Kim, J.E.; Kim, Y.S.; Kang, L.W.; Oh, D.K. Characterization of a recombinant cellobiose 2-epimerase from Dictyoglomus turgidum that epimerizes and isomerizes beta-1,4- and alpha-1,4-gluco-oligosaccharides (2012), Biotechnol. Lett., 34, 2061-2068.
[Fujiwara 2013] Fujiwara, T.; Saburi, W.; Inoue, S.; Mori, H.; Matsui, H.; Tanaka, I.; Yao, M. Crystal structure of Ruminococcus albus cellobiose 2-epimerase: structural insights into epimerization of unmodified sugar (2013), FEBS Lett., 587, 840-846.
[Fujiwara 2014] Fujiwara, T.; Saburi, W.; Matsui, H.; Mori, H.; Yao, M. Structural insights into the epimerization of beta-1,4-linked oligosaccharides catalyzed by cellobiose 2-epimerase, the sole enzyme epimerizing non-anomeric hydroxyl groups of unmodified sugars (2014), J. Biol. Chem., 289, 3405-3415.
[Wasaki 2015] Wasaki, J.; Taguchi, H.; Senoura, T.; Akasaka, H.; Watanabe, J.; Kawaguchi, K.; Komata, Y.; Hanashiro, K.; Ito, S. Identification and distribution of cellobiose 2-epimerase genes by a PCR-based metagenomic approach (2015), Appl. Microbiol. Biotechnol., 99, 4287-4295 .
[Wu 2017] Wu, L.; Xu, C.; Li, S.; Liang, J.; Xu, H.; Xu, Z. Efficient production of lactulose from whey powder by cellobiose 2-epimerase in an enzymatic membrane reactor (2017), Biores. Technol., 233, 305-312 .
[Saburi 2015] Saburi, W.; Tanaka, Y.; Muto, H.; Inoue, S.; Odaka, R.; Nishimoto, M.; Kitaoka, M.; Mori, H. Functional reassignment of Cellvibrio vulgaris EpiA to cellobiose 2-epimerase and an evaluation of the biochemical functions of the 4-O-beta-D-mannosyl-D-glucose phosphorylase-like protein, UnkA (2015), Biosci. Biotechnol. Biochem., 79, 969-977 .
[Saburi 2016] Saburi, W. Functions, structures, and applications of cellobiose 2-epimerase and glycoside hydrolase family 130 mannoside phosphorylases (2016), Biosci. Biotechnol. Biochem., 80, 1294-1305 .
[Park 2013] Park, C.; Kim, J.; Lee, S.; Kim, Y.; Kang, L.; Oh, D. Characterization of a recombinant mannobiose 2-epimerase from Spirochaeta thermophila that is suggested to be a cellobiose 2-epimerase (2013), Biotechnol. Lett., 35, 1873-1880 .
[Shen 2016] Shen, Q.; Zhang, Y.; Yang, R.; Pan, S.; Dong, J.; Fan, Y.; Han, L. Enhancement of isomerization activity and lactulose production of cellobiose 2-epimerase from Caldicellulosiruptor saccharolyticus (2016), Food Chem., 207, 60-67 .
[Wang 2015] Wang, M.; Yang, R.; Hua, X.; Shen, Q.; Zhang, W.; Zhao, W. Lactulose production from lactose by recombinant cellobiose 2-epimerase in permeabilised Escherichia coli cells (2015), Int. J. Food Sci. Technol., 50, 1625-1631 .
[Kuschel 2017] Kuschel, B.; Seitl, I.; Glueck, C.; Mu, W.; Jiang, B.; Stressler, T.; Fischer, L. Hidden reaction mesophilic cellobiose 2-epimerases produce lactulose (2017), J. Agric. Food Chem., 65, 2530-2539 .
[Krewinkel 2014] Krewinkel, M.; Gosch, M.; Rentschler, E.; Fischer, L. Epilactose production by 2 cellobiose 2-epimerases in natural milk (2014), J. Dairy Sci., 97, 155-161 .
[Krewinkel 2015] Krewinkel, M.; Kaiser, J.; Merz, M.; Rentschler, E.; Kuschel, B.; Hinrichs, J.; Fischer, L. Novel cellobiose 2-epimerases for the production of epilactose from milk ultrafiltrate containing lactose (2015), J. Dairy Sci., 98, 3665-3678 .
[Chen 2015] Chen, Q.; Zhang, W.; Zhang, T.; Jiang, B.; Mu, W. Characterization of an epilactose-producing cellobiose 2-epimerase from Thermoanaerobacterium saccharolyticum (2015), J. Mol. Catal. B, 116, 39-44 .
[Shen 2015] Shen, Q.; Zhang, Y.; Yang, R.; Hua, X.; Zhang, W.; Zhao, W. Thermostability enhancement of cellobiose 2-epimerase from Caldicellulosiruptor saccharolyticus by site-directed mutagenesis (2015), J. Mol. Catal. B, 120, 158-164 .
[Kuschel 2016] Kuschel, B.; Claaßen, W.; Mu, W.; Jiang, B.; Stressler, T.; Fischer, L. Reaction investigation of lactulose-producing cellobiose 2-epimerases under operational relevant conditions (2016), J. Mol. Catal. B, 133, S80-S87 .
[Chen 2017] Chen, Q.; Levin, R.; Zhang, W.; Zhang, T.; Jiang, B.; Stressler, T.; Fischer, L.; Mu, W. Characterisation of a novel cellobiose 2-epimerase from thermophilic Caldicellulosiruptor obsidiansis for lactulose production (2017), J. Sci. Food. Agric., 97, 3095-3105 .
[Park 2017] Park, A.R.; Kim, J.S.; Jang, S.W.; Park, Y.G.; Koo, B.S.; Lee, H.C. Rational modification of substrate binding site by structure-based engineering of a cellobiose 2-epimerase in Caldicellulosiruptor saccharolyticus (2017), Microb. Cell Fact., 16, 224 .
[Park 2016] Park, A.; Koo, B.; Kim, J.; Kim, E.; Lee, H. Lactulose production using immobilized cells including thermostable cellobiose 2-epimerase (2016), Microbiol. Biotechnol. Lett., 44, 504-511 .